CDKN1A
Type: protein
Organism: Homo sapiens
Identifier: P38936
Protein name: Cyclin-dependent kinase inhibitor 1

Curated causal relations that act on it:
- MAGED1 (Melanoma-associated antigen D1) up-regulates CDKN1A (indirect).
  Evidence (PMID 20646279; Homo sapiens, myotube): By comparing in vitro differentiation of myoblasts derived from wild-type or maged1 knockout mice, we observed that maged1 deficiency results in reduced levels of p21cip1/waf1, defective cell cycle exit and impaired myotube maturation.
- MYOD1 (Myoblast determination protein 1) up-regulates CDKN1A (indirect).
  Evidence (PMID 7791789; Mus musculus): The upregulation of p21 occurred at the levels of mrna and protein,
- AKT (protein family: AKT1, AKT2, AKT3) stabilizes CDKN1A by phosphorylation at Thr145 (QGRKRRQtSMTDFYH).
  Evidence (PMID 16982699; Homo sapiens): Whereas akt1 phosphorylates p21, inducing its release from cdk2 and cytoplasmic localization as previously described for akt, akt2 binds p21 in the region spanning the t145 site of p21, thus competing with phosphorylation by akt1 and inducing its accumulation in the nucleus. These distinct roles of akt/pkb isoforms in modulating proliferation and p21 have important implications for the development of drugs aimed at inhibiting cancer cell proliferation.[...] We next investigated if phosphorylation of p21-t145 interfered with akt2 binding. As shown in fig. ?Fig.8e8e (right lane), phosphorylation of p21 on t145 effectively prevented akt2 interaction.
  Evidence (PMID 16982699; Homo sapiens): Whereas akt1 phosphorylates p21, inducing its release from cdk2 and cytoplasmic localization as previously described for akt.
- AKT1 (RAC-alpha serine/threonine-protein kinase) stabilizes CDKN1A by phosphorylation at Thr145 (QGRKRRQtSMTDFYH), Ser146 (GRKRRQTsMTDFYHS).
  Evidence (PMID 16982699; Homo sapiens): Whereas akt1 phosphorylates p21, inducing its release from cdk2 and cytoplasmic localization as previously described for akt, akt2 binds p21 in the region spanning the t145 site of p21, thus competing with phosphorylation by akt1 and inducing its accumulation in the nucleus. These distinct roles of akt/pkb isoforms in modulating proliferation and p21 have important implications for the development of drugs aimed at inhibiting cancer cell proliferation.[...] We next investigated if phosphorylation of p21-t145 interfered with akt2 binding. As shown in fig. ?Fig.8e8e (right lane), phosphorylation of p21 on t145 effectively prevented akt2 interaction.
  Evidence (PMID 31575057; Homo sapiens): Pim-1, PKC, and Akt1 kinases phosphorylate Thr-145 and Ser-146 sites on p21 protein. Phosphorylation at Thr-145 promotes cytoplasmic translocation and stability of p21. Ser-146 phosphorylation mediated by Akt1 enhances p21 stabilization and promotes cell survival.
- DAPK3 (Death-associated protein kinase 3) stabilizes CDKN1A by phosphorylation at Thr145 (QGRKRRQtSMTDFYH).
  Evidence (PMID 15001356; in vitro): ZIP kinase phosphorylates p21(WAF1) at Thr145 and alanine-substituted mutations in the p21(WAF1) phosphorylation site alter its ability to be phosphorylated by ZIP kinase.   Transfected ZIPK can promote the phosphorylation of p21(WAF1) at Thr145 in vivo and can increase the half-life of p21(WAF1)
- DYRK1B (Dual specificity tyrosine-phosphorylation-regulated kinase 1B) up-regulates the activity of CDKN1A by phosphorylation at Ser153 (SMTDFYHsKRRLIFS).
  Evidence (PMID 15851482; Mus musculus): Mirk exerts its anti-apoptotic effects during muscle differentiation at least in part through effects on the cell cycle inhibitor and pro-survival molecule p21cip1. Overexpression and rna interference experiments demonstrated that mirk phosphorylates p21 within its nuclear localization domain at ser-153 causing a portion of the typically nuclear p21 to localize in the cytoplasm.Translocation to the cytoplasm enables p21 to block apoptosis through inhibitory interaction with pro-apoptotic molecules.
- MAP3K5 (Mitogen-activated protein kinase kinase kinase 5) up-regulates CDKN1A by phosphorylation at Ser98 (GGRRPGTsPALLQGT).
  Evidence (PMID 17325029; Homo sapiens): P21cip1 is phosphorylated in vitro by both ask1 and jnk1 at s98. /phosphorylation of p21cip1 at s98, which in vivo appears to be regulated by ask1, may therefore mediate negative feedback in the ask1 signaling pathway.
- MAPK14 (Mitogen-activated protein kinase 14) stabilizes CDKN1A by phosphorylation at Ser130 (SGEQAEGsPGGPGDS).
  Evidence (PMID 12058028; Homo sapiens): The stress-activated protein kinases p38 alpha and jnk1 stabilize p21(cip1) by phosphorylation. p38 alpha and JNK1 phosphorylated p21 in vivo, and both p38 alpha and JNK1 phosphorylated p21 at Ser(130) in vitro.
- MAPK8 (Mitogen-activated protein kinase 8) stabilizes CDKN1A by phosphorylation at Ser130 (SGEQAEGsPGGPGDS), Thr57 (NFDFVTEtPLEGDFA).
  Evidence (PMID 12058028; Homo sapiens): The stress-activated protein kinases p38 alpha and jnk1 stabilize p21(cip1) by phosphorylation. p38 alpha and JNK1 phosphorylated p21 in vivo, and both p38 alpha and JNK1 phosphorylated p21 at Ser(130) in vitro.
  Evidence (PMID 12058028; in vitro): P38α and JNK1 Phosphorylate p21 in Vitro at Thr57 and Ser130. These data suggest that phosphorylation at Thr57 is necessary for stabilization of p21.
- PIM (protein family: PIM1, PIM3, PIM2) stabilizes CDKN1A by phosphorylation at Thr145 (QGRKRRQtSMTDFYH).
  Evidence (PMID 20307683; Homo sapiens): Pim-2 phosphorylation of p21(cip1/waf1) enhances its stability and inhibits cell proliferation in hct116 cellshere we demonstrate that like pim-1, pim-2 also phosphorylates the cell cycle inhibitor p21(cip1/waf1) (p21) on thr145 in vitro and in vivo
- PIM1 (Serine/threonine-protein kinase pim-1) stabilizes CDKN1A by phosphorylation at Ser146 (GRKRRQTsMTDFYHS), Thr145 (QGRKRRQtSMTDFYH).
  Evidence (PMID 31575057; Homo sapiens): Pim-1, PKC, and Akt1 kinases phosphorylate Thr-145 and Ser-146 sites on p21 protein. Phosphorylation at Thr-145 promotes cytoplasmic translocation and stability of p21. Ser-146 phosphorylation mediated by Akt1 enhances p21 stabilization and promotes cell survival.
  Evidence (PMID 20307683; Homo sapiens): Pim-2 phosphorylation of p21(cip1/waf1) enhances its stability and inhibits cell proliferation in hct116 cellshere we demonstrate that like pim-1, pim-2 also phosphorylates the cell cycle inhibitor p21(cip1/waf1) (p21) on thr145 in vitro and in vivo
- PIM2 (Serine/threonine-protein kinase pim-2) stabilizes CDKN1A by phosphorylation at Thr145 (QGRKRRQtSMTDFYH).
  Evidence (PMID 20307683; Homo sapiens): Pim-2 phosphorylation of p21(cip1/waf1) enhances its stability and inhibits cell proliferation in hct116 cellsere we demonstrate that like pim-1, pim-2 also phosphorylates the cell cycle inhibitor p21(cip1/waf1) (p21) on thr145 in vitro and in vivo
- PLCG1 (1-phosphatidylinositol 4,5-bisphosphate phosphodiesterase gamma-1) stabilizes CDKN1A by phosphorylation at Ser146 (GRKRRQTsMTDFYHS).
  Evidence (PMID 31575057; Homo sapiens): Phosphorylation at Ser-146 by PKCδ increases p21 stability
- PLCG2 (1-phosphatidylinositol 4,5-bisphosphate phosphodiesterase gamma-2) stabilizes CDKN1A by phosphorylation at Ser146 (GRKRRQTsMTDFYHS).
  Evidence (PMID 31575057; Homo sapiens): Phosphorylation at Ser-146 by PKCδ increases p21 stability
- PRKCA (Protein kinase C alpha type) up-regulates the activity of CDKN1A by phosphorylation at Ser153 (SMTDFYHsKRRLIFS).
  Evidence (PMID 16055744; Homo sapiens): Binding of calmodulin to the carboxy-terminal region of p21 induces nuclear accumulation via inhibition of protein kinase c-mediated phosphorylation of ser153  When phosphorylated at Ser153, p21 is located at the cytoplasm and disrupts stress fibers.
- CELF6 (CUGBP Elav-like family member 6) stabilizes CDKN1A by post transcriptional regulation.
  Evidence (PMID 31534127; Homo sapiens, HCT-116 cell): CELF6 binds to the 3'UTR of p21 transcript and increases its mRNA stability. Depletion of CELF6 promotes cell cycle progression, cell proliferation and colony formation whereas overexpression of CELF6 induces G1 phase arrest.
- RBM38 (RNA-binding protein 38) stabilizes CDKN1A by post transcriptional regulation.
  Evidence (PMID 17050675; Homo sapiens): Here, we found that RNPC1, an RNA-binding protein and a target of the p53 family, is required for maintaining the stability of the basal and stress-induced p21 transcript.
- ESR1 (Estrogen receptor) increases the expression of CDKN1A by transcriptional regulation (indirect).
  Evidence (PMID 11517191; Homo sapiens, breast cancer cell line): ER beta and ER alpha induced the expression of several endogenous genes such as pS2, TGF alpha, or the cyclin kinase inhibitor p21 but, in contrast to ER alpha, ER beta was unable to regulate c-myc proto-oncogene expression
- ESR2 (Estrogen receptor beta) increases the expression of CDKN1A by transcriptional regulation (indirect).
  Evidence (PMID 11517191; Homo sapiens, breast cancer cell line): ER beta and ER alpha induced the expression of several endogenous genes such as pS2, TGF alpha, or the cyclin kinase inhibitor p21 but, in contrast to ER alpha, ER beta was unable to regulate c-myc proto-oncogene expression
- ETV6 (Transcription factor ETV6) increases the expression of CDKN1A by transcriptional regulation (indirect).
  Evidence (PMID 16828711; Mus musculus, 32D clone3 cell): Forced expression of TEL stimulated transcription via the p53-responsive element and increased the expression of cellular target genes for p53 such as cell cycle regulator p21 and apoptosis inducer Puma.
- FLT3 (Receptor-type tyrosine-protein kinase FLT3) increases the expression of CDKN1A by transcriptional regulation (indirect).
  Evidence (PMID 15003515; Mus musculus): Flt3 Mutation Activates p21WAF1/CIP1 Gene Expression Through the Action of STAT5. Through the Action of STAT5. Co-transfection of p21 promoter-luciferase constructs with Flt3-ITD plasmid into K562 and BaF3 cells results in the induction of p21 promoter activity and a -692/-684 STAT site is important for the induction. STAT5a binds specifically to this element and Flt3-ITD enhances the protein binding to this site.
- FUBP1 (Far upstream element-binding protein 1) increases the expression of CDKN1A by transcriptional regulation (indirect).
  Evidence (PMID 19637194; Homo sapiens): In our analysis of FBP1 shRNA-transduced Hep3B cells, we found that p21 mRNA levels increase following FBP1 knockdown, suggesting that FBP1 functions as a repressor of p21. Our results identify the tumor suppressor p21 as the second direct FBP1 target gene in addition to the proto-oncogene c-myc.
- ING1 (Inhibitor of growth protein 1) increases the expression of CDKN1A by transcriptional regulation (indirect).
  Evidence (PMID 14522900; Homo sapiens, Hep-G2 cell): In this study, we found that a subset of ING family members strongly repressed human alpha-fetoprotein (AFP) promoter activity but stimulated the p21(WAF1) promoter in parallel experiments in the same cell type, similar to the effects of p53. Both ING1 and p53 were able to suppress AFP transcription and cause p21 induction; hSIR2, a negative regulator of the p53 protein, showed the opposite effects on the AFP promoter and, like HDAC1, repressed p21 promoter activity.
- KLF7 (Krueppel-like factor 7) increases the expression of CDKN1A by transcriptional regulation (indirect).
  Evidence (PMID 14729953; Chlorocebus aethiops, COS cell): KLF7 stimulates p21WAF1/Cip1 transcription
- LRRC4 (Leucine-rich repeat-containing protein 4) increases the expression of CDKN1A by transcriptional regulation (indirect).
  Evidence (PMID 25526788; Homo sapiens, brain): LRRC4/NGL-2 can delay the cell cycle in late G1 by increasing the expression of cell cycle inhibitory molecules (p21, p27) and reducing the expression of cell cycle regulatory proteins (CyclinD1, CDK2, CyclinE, CDK4) via the inhibition of K-Ras/c-Raf/ERK/MAPK, PI-3K/AKT/NF- κB, p70S6/PKC and STAT3, and the upregulation of the JNK2/c-Jun/mp53 signaling pathway.
- MDGA2 (MAM domain-containing glycosylphosphatidylinositol anchor protein 2) increases the expression of CDKN1A by transcriptional regulation (indirect).
  Evidence (PMID 26206665; Homo sapiens): Enhanced protein expression of p53 and p21 by MDGA2 was confirmed in MDGA2 overexpressed cells and xenograft tumours.
- MYOD1 (Myoblast determination protein 1) up-regulates CDKN1A by transcriptional regulation.
  Evidence (PMID 25211658; Homo sapiens): P21 is regulated by MyoD and myogenin in normal muscle cells and the inactivation of these factors in RMS cells contributes to the silencing of p21 in RMS cells
- MYOD1 (Myoblast determination protein 1) increases the expression of CDKN1A by transcriptional regulation.
  Evidence (PMID 10373569; Mus musculus, C2C12 cell): Here we report that, at the onset of differentiation, activation by MyoD of the Rb, p21, and cyclin D3 genes occurs in the absence of new protein synthesis and with the requirement of the p300 transcriptional coactivator.
- PBRM1 (Protein polybromo-1) increases the expression of CDKN1A by transcriptional regulation (indirect).
  Evidence (PMID 18339845; Homo sapiens, breast cancer cell): Endogenous wild-type baf180 bound to the p21 promoter and was required for proper p21 expression and g(1) arrest after transforming growth factor-beta and gamma-radiation treatment.
- RBPJ (Recombining binding protein suppressor of hairless) increases the expression of CDKN1A by transcriptional regulation.
  Evidence (PMID 15866158; Mus musculus): Induction of the p21WAF1/Cip1 gene by Notch 1 activation in differentiating keratinocytes is associated with direct targeting of the RBP-J_ protein to the p21 promoter.
  Evidence (PMID 11432830; Homo sapiens): The rbp-jkappa protein binds directly to the endogenous p21 promoter and p21 expression is induced specifically by activated notch1 through rbp-jkappa-dependent transcription.
- RBPJ/NOTCH (complex: NOTCH1, RBPJ, NOTCH) increases the expression of CDKN1A by transcriptional regulation.
  Evidence (PMID 15866158; Mus musculus, keratinocyte): Induction of the p21WAF1/Cip1 gene by Notch 1 activation in differentiating keratinocytes is associated with direct targeting of the RBP-J_ protein to the p21 promoter.
- SOX9 (Transcription factor SOX-9) increases the expression of CDKN1A by transcriptional regulation (indirect).
  Evidence (PMID 19273910; Homo sapiens, melanoma cell line): Overexpression of SOX9 in both human and mouse melanoma cell lines induced cell cycle arrest by increasing p21 transcription and restored sensitivity to RA by downregulating expression of PRAME, a melanoma antigen.
- SPRY4 (Protein sprouty homolog 4) increases the expression of CDKN1A by transcriptional regulation (indirect).
  Evidence (PMID 20501643; Homo sapiens, non-small cell lung cancer cell): When Spry4 was stably transfected into H157 and H2122 NSCLC cell lines, decreased migration and invasion were observed. Matrix metalloproteinase-9 activity was decreased, and the expression of matrix metalloproteinase inhibitors TIMP1 and CD82 were increased. Stable expression of Spry4 led to reduced cell growth and reduced anchorage-independent growth in NSCLC cell lines, along with upregulation of tumor suppressors p53 and p21.
- STAT5A (Signal transducer and activator of transcription 5A) increases the expression of CDKN1A by transcriptional regulation (indirect).
  Evidence (PMID 15003515; Mus musculus): Flt3 Mutation Activates p21WAF1/CIP1 Gene Expression Through the Action of STAT5. Co-transfection of p21 promoter-luciferase constructs with Flt3-ITD plasmid into K562 and BaF3 cells results in the induction of p21 promoter activity and a -692/-684 STAT site is important for the induction. STAT5a binds specifically to this element and Flt3-ITD enhances the protein binding to this site.
- TCF3 (Transcription factor E2-alpha) increases the expression of CDKN1A by transcriptional regulation (indirect).
  Evidence (PMID 23684607; Homo sapiens): The transcription factor TCF3, also known as E2A, drives p21 expression while repressing PUMA across cancer cell types of multiple origins.
- TP53 (Cellular tumor antigen p53) increases the expression of CDKN1A by transcriptional regulation.
  Evidence (PMID 21524151; Homo sapiens): P53 then transcriptionally upregulates the expression of target genes, of which p21 is critical for inhibiting G1/S entry.
  Evidence (PMID 14522900; Homo sapiens): In this study, we found that a subset of ING family members strongly repressed human alpha-fetoprotein (AFP) promoter activity but stimulated the p21(WAF1) promoter in parallel experiments in the same cell type, similar to the effects of p53. Both ING1 and p53 were able to suppress AFP transcription and cause p21 induction
  Evidence (PMID 7566157; Homo sapiens): The p21 gene is under the transcriptional control of p53 (ref. 5), suggesting that p21 might promote p53-dependent cell cycle arrest or apoptosis. p21cip1 is a cyclin-dependent kinase (cdk) inhibitor that is transcriptionally activated by p53 in response to dna damage. p53 then transcriptionally upregulates the expression of target genes, of which p21 is critical for inhibiting g1/s entry.
  Evidence (PMID 8242752; Homo sapiens, brain): The ability of p53 to activate transcription from specific sequences suggests that genes induced by p53 may mediate its biological role as a tumor suppressor. Using a subtractive hybridization approach, we identified a gene, named WAF1, whose induction was associated with wild-type but not mutant p53 gene expression in a human brain tumor cell line. The WAF1 gene was localized to chromosome 6p21.2, and its sequence, structure, and activation by p53 was conserved in rodents.
- TP73 (Tumor protein p73) increases the expression of CDKN1A by transcriptional regulation (indirect).
  Evidence (PMID 17700533; Homo sapiens): Dissociation of p73 and HDM2 leads to increased p73 transcriptional activity with upregulation of p73 target genes noxa, puma and p21, as well as enhanced apoptosis.
- MDM2 (E3 ubiquitin-protein ligase Mdm2) represses the expression of CDKN1A (indirect).
  Evidence (PMID 18292944; Homo sapiens): Overexpression of hdm2 resulted in a decrease in the level of p21waf1
- NF90-NF45 (complex: ILF2, ILF3) represses the expression of CDKN1A (indirect).
  Evidence (PMID 25566957; Rattus norvegicus): In the present study, we investigated the expression profiles of NF45 in the sciatic nerve of adult rats following crush injury. in the TNF-α-induced Schwann cell proliferation assay, protein level of NF45 and cyclin E was elevated while expression of p21 was down-regulated. Further, when NF45 was knocked down, Schwann cell proliferation was interrupted and the expression of cyclin E was attenuated, while the expression of p21 was up-regulated. To repress the expression of p21 is one of the basic mechanisms for NF45-regulated cell proliferation.
- AKT (protein family: AKT1, AKT2, AKT3) down-regulates the activity of CDKN1A by binding.
  Evidence (PMID 16982699; Homo sapiens, myoblast): More importantly, the consequences of phosphorylation of either Thr145 or Ser146 are distinct. When p21 is phosphorylated on Thr145, it localizes to the nucleus and results in the disruption of the association between proliferating cell nuclear antigen and p21. Furthermore, phosphorylation of Thr145 promotes stabilization of p21
- AKT2 (RAC-beta serine/threonine-protein kinase) down-regulates the activity of CDKN1A by binding.
  Evidence (PMID 16982699; Homo sapiens, myoblast): Whereas akt1 phosphorylates p21, inducing its release from cdk2 and cytoplasmic localization as previously described for akt, akt2 binds p21 in the region spanning the t145 site of p21, thus competing with phosphorylation by akt1 and inducing its accumulation in the nucleus. These distinct roles of akt/pkb isoforms in modulating proliferation and p21 have important implications for the development of drugs aimed at inhibiting cancer cell proliferation.
- MDM2 (E3 ubiquitin-protein ligase Mdm2) destabilizes CDKN1A by binding.
  Evidence (PMID 14761977; Homo sapiens, PC-3 cell): MDM2 facilitates p21 degradation independent of ubiquitination and the E3 ligase function of MDM2. Instead, MDM2 promotes p21 degradation by facilitating binding of p21 with the proteasomal C8 subunit. The physical interaction between p21 and MDM2 was demonstrated both in vitro and in vivo with the binding region in amino acids 180-298 of the MDM2 protein.
- CDK2 (Cyclin-dependent kinase 2) destabilizes CDKN1A by phosphorylation at Ser130 (SGEQAEGsPGGPGDS).
  Evidence (PMID 15964852; Homo sapiens): Cdk2 destabilizes p21 via the cy2 cyclin-binding motif and p21 phosphorylation at ser-130.
- CDK6 (Cyclin-dependent kinase 6) down-regulates the activity of CDKN1A by phosphorylation at Ser130 (SGEQAEGsPGGPGDS).
  Evidence (PMID 16508017; Homo sapiens): Here, we show that p21cip1 is associated with k cyclin both in overexpression models and in primary effusion lymphoma cells and is a substrate of the k cyclin/cdk6 complex, resulting in phosphorylation of p21cip1 on serine 130. This phosphoform of p21cip1 appeared unable to associate with cdk2 in vivo.
- CHEK1 (Serine/threonine-protein kinase Chk1) destabilizes CDKN1A by phosphorylation at Ser146 (GRKRRQTsMTDFYHS), Thr145 (QGRKRRQtSMTDFYH).
  Evidence (PMID 25486478; Homo sapiens): Responsible for this degradation is the checkpoint kinase Chk1, which phosphorylates p21 Waf1 on T145 and S146 residues and induces its proteasome-dependent proteolysis.
  Evidence (PMID 25486478; Homo sapiens): Responsible for this degradation is the checkpoint kinase Chk1, which phosphorylates p21(Waf1) on T145 and S146 residues and induces its proteasome-dependent proteolysis.
- ERK1/2 (protein family: MAPK3, MAPK1) destabilizes CDKN1A by phosphorylation at Ser130 (SGEQAEGsPGGPGDS), Thr57 (NFDFVTEtPLEGDFA).
  Evidence (PMID 19364816; Homo sapiens): Extracellular signal-regulated kinase 2-dependent phosphorylation induces cytoplasmic localization and degradation of p21cip1. Phosphopeptide analysis of in vitro ERK2-phosphorylated p21(Cip1) revealed two phosphorylation sites, Thr57 and Ser130.
  Evidence (PMID 19364816; Homo sapiens): We have shown that erk2 interacts with and phosphorylates p21cip1, promoting p21cip1_ubiquitination. We identified two erk2 phosphorylation sites, thr57 and ser130, in p21cip1_and showed that phosphorylation of these residues increases p21cip1_cytoplasmic distribution and proteasome-dependent degradation.
- GSK3B (Glycogen synthase kinase-3 beta) destabilizes CDKN1A by phosphorylation at Ser114 (EEDHVDLsLSCTLVP).
  Evidence (PMID 17283049; Homo sapiens, MCF-7 cell): Glycogen synthase kinase 3beta phosphorylates p21waf1/cip1 for proteasomal degradation after uv irradiationhere, we show that ser-114 phosphorylation of p21 protein by glycogen synthase kinase 3beta (gsk-3beta) is required for its degradation in response to uv irradiation
- LATS2 (Serine/threonine-protein kinase LATS2) down-regulates the quantity of CDKN1A by phosphorylation at Ser146 (GRKRRQTsMTDFYHS).
  Evidence (PMID 23886938; Homo sapiens): Phosphorylation by Lats2 induces degradation of p21 and promotes apoptosis. Subsequently, Lats2 phosphorylates p21 at S146.
- MAPK1 (Mitogen-activated protein kinase 1) destabilizes CDKN1A by phosphorylation at Ser130 (SGEQAEGsPGGPGDS), Thr57 (NFDFVTEtPLEGDFA).
  Evidence (PMID 19364816; Homo sapiens): Extracellular signal-regulated kinase 2-dependent phosphorylation induces cytoplasmic localization and degradation of p21cip1. Phosphopeptide analysis of in vitro ERK2-phosphorylated p21(Cip1) revealed two phosphorylation sites, Thr57 and Ser130.
  Evidence (PMID 19364816; Homo sapiens): We have shown that erk2 interacts with and phosphorylates p21cip1, promoting p21cip1_ubiquitination. We identified two erk2 phosphorylation sites, thr57 and ser130, in p21cip1_and showed that phosphorylation of these residues increases p21cip1_cytoplasmic distribution and proteasome-dependent degradation.
- STK11 (Serine/threonine-protein kinase STK11) down-regulates the activity of CDKN1A by phosphorylation at Thr80 (LPKLYLPtGPRRGRD).
  Evidence (PMID 25329316; Homo sapiens): Mass spectrometry analysis of the phosphorylated CDKN1A identified Thr80 as the residue phosphorylated by LKB1 in vitro (Figure 4A and S5A). UVB induced phosphorylation of LKB1 T366 mediates CDKN1A degradation.
- STK38 (Serine/threonine-protein kinase 38) destabilizes CDKN1A by phosphorylation at Ser146 (GRKRRQTsMTDFYHS).
  Evidence (PMID 21262772; Homo sapiens, HEK-293 cell; no): More importantly, with the direct regulation of p21 stability by phosphorylation on Ser 146, we define here the first downstream signaling mechanisms by which NDR kinases can control G1/S progression. NDR kinases regulate p21 stability by phosphorylation of S146 on p21.  
- MKRN1 (E3 ubiquitin-protein ligase makorin-1) destabilizes CDKN1A by polyubiquitination.
  Evidence (PMID 19536131; Homo sapiens, NCI-H1299 cell): Makorin Ring Finger Protein 1 (MKRN1) is a transcriptional co-regulator and an E3 ligase. Here, we show that MKRN1 simultaneously functions as a differentially negative regulator of p53 and p21. In normal conditions, MKRN1 could destabilize both p53 and p21 through ubiquitination and proteasome-dependent degradation. As a result, depletion of MKRN1 induced growth arrest through activation of p53 and p21.
- RNF126 (E3 ubiquitin-protein ligase RNF126) destabilizes CDKN1A by polyubiquitination.
  Evidence (PMID 23026136; Homo sapiens, HEK-293 cell): E3 ubiquitin ligase RNF126 promotes cancer cell proliferation by targeting the tumor suppressor p21 for ubiquitin-mediated degradation.We showed that RNF126 interacts with p21 and RNF126 overexpression increased p21 protein ubiquitination in an E3 ligase activity-dependent manner.
- KHSRP (Far upstream element-binding protein 2) destabilizes CDKN1A by post transcriptional regulation.
  Evidence (PMID 16364914; Mus musculus, C2C12 cell): Importantly, KSRP knockdown in C2C12 GM cells (Figure 2D) stabilized endogenous my- ogenin and p21 transcripts (Figure 2E). Furthermore, stable knockdown of KSRP, using shRNA, induced the accumulation of p21 mRNA in C2C12 GM while it did not affect the expression of late myogenic markers (MHC and muscle-creatine kinase [MCK])
- AR (Androgen receptor) represses the expression of CDKN1A by transcriptional regulation (indirect).
  Evidence (PMID 16281084; Homo sapiens, LNCaP cell): After AR antagonist flutamide treatment, three hundred and twenty-six genes (3.93%) expressed differentially, 97 down-regulated and 219 up-regulated. Among them, eight up-regulated genes might be cell cycle-related, namely CDC10, NRAS, BTG1, Wee1, CLK3, DKFZP564A122, CDKN1A and BTG2. The CDKN1A and BTG1 gene mRNA expression was confirmed to be higher in the experimental group by RT-PCR, while p53 mRNA expression had no significant changes.
- DRAM2 (DNA damage-regulated autophagy modulator protein 2) represses the expression of CDKN1A by transcriptional regulation (indirect).
  Evidence (PMID 30755245; Homo sapiens): DRAM2 plays an oncogenic role in NSCLC via regulating p53 expression. Knockdown of DRAM2 caused an increase of p53 and p21 expression, and overexpression of p53 caused a decrease of DRAM2 expression.
- IMPDH2 (Inosine-5'-monophosphate dehydrogenase 2) represses the expression of CDKN1A by transcriptional regulation (indirect).
  Evidence (PMID 30518405; Homo sapiens): We further demonstrated that IMPDH2 overexpression accelerated G1/S phase cell cycle transition by inducing increased expression of cyclin D1 and Ki-67 and downregulation of p21Cip1 and p27Kip1. More importantly, G1/S phase cell cycle transition was triggered by IMPDH2 through activation of AKT activity, downregulation of mTOR and FOXO1 transcriptional activity.
- KDM4B (Lysine-specific demethylase 4B) represses the expression of CDKN1A by transcriptional regulation (indirect).
  Evidence (PMID 28073943; Homo sapiens, HCT-116 cell): JMJD2B induction attenuates the transcription of key p53 transcriptional targets including p21, PIG3 and PUMA, and this modulation is dependent on the catalytic capacity of JMJD2B.
- MYC (Myc proto-oncogene protein) represses the expression of CDKN1A by transcriptional regulation.
  Evidence (PMID 12835716; Homo sapiens): C-myc also directly represses transcription of cdk kinase inhibitors including p27kip1, p21cip1, p15ink4b and p16ink4a
  Evidence (PMID 20551174; Homo sapiens, lymphoma cell): In tissue culture, ectopic expression of Myc suppresses the cell cycle arrest that occurs in response to several anti-mitogenic signals such as transforming growth factor β (TGFβ), since Myc represses expression of the cyclin-dependent kinase inhibitors (CKIs) p15ink4b, p21cip1, and p57kip2 via interaction with Miz1
- MYOG (Myogenin) represses the expression of CDKN1A by transcriptional regulation.
  Evidence (PMID 25211658; Homo sapiens): P21 is regulated by MyoD and myogenin in normal muscle cells and the inactivation of these factors in RMS cells contributes to the silencing of p21 in RMS cells
- POU5F1 (POU domain, class 5, transcription factor 1) represses the expression of CDKN1A by transcriptional regulation (indirect).
  Evidence (PMID 19968627; Homo sapiens, embryonic stem cell): p21 protein levels were repressed by Oct-4 and were induced by the down-regulation of Oct-4 in ZHBTc4 ES cells.
- PRKAA1 (5'-AMP-activated protein kinase catalytic subunit alpha-1) represses the expression of CDKN1A by transcriptional regulation (indirect).
  Evidence (PMID 19491292; Homo sapiens, myoblast, muscle, skeletal muscle, myotube): Activation of ampk reduced p21 protein and mrna expression, which was associated with re- duced g1/s cell cycle transition and p21 promoter activity.
- SIRT2 (NAD-dependent protein deacetylase sirtuin-2) represses the expression of CDKN1A by transcriptional regulation (indirect).
  Evidence (PMID 14522900; Homo sapiens, Hep-G2 cell): In this study, we found that a subset of ING family members strongly repressed human alpha-fetoprotein (AFP) promoter activity but stimulated the p21(WAF1) promoter in parallel experiments in the same cell type, similar to the effects of p53. Both ING1 and p53 were able to suppress AFP transcription and cause p21 induction; hSIR2, a negative regulator of the p53 protein, showed the opposite effects on the AFP promoter and, like HDAC1, repressed p21 promoter activity.
- TBX2 (T-box transcription factor TBX2) represses the expression of CDKN1A by transcriptional regulation.
  Evidence (PMID 25211658; Homo sapiens, rhabdomyosarcoma cell line): TBX2 and TBX3 function as transcriptional repressors and both have been shown to inhibit myogenesis (Carlson et al, 2002; Zhu et al, 2014). Abnormal expression of TBX2 has been reported in several cancers including breast, pancreas, and melanoma, where it has been shown to drive proliferation (reviewed in Abrahams et al (2010)). As has been previously shown in other cell types, TBX2 was found to induce a downregulation of p14/19ARF and function as a direct repressor of p21 in RMS
- TBX3 (T-box transcription factor TBX3) represses the expression of CDKN1A by transcriptional regulation.
  Evidence (PMID 25211658; Homo sapiens, rhabdomyosarcoma cell line): TBX2 and TBX3 function as transcriptional repressors and both have been shown to inhibit myogenesis (Carlson et al, 2002; Zhu et al, 2014). Abnormal expression of TBX2 has been reported in several cancers including breast, pancreas, and melanoma, where it has been shown to drive proliferation (reviewed in Abrahams et al (2010)). As has been previously shown in other cell types, TBX2 was found to induce a downregulation of p14/19ARF and function as a direct repressor of p21 in RMS
- PRKN (E3 ubiquitin-protein ligase parkin) destabilizes CDKN1A by ubiquitination.
  Evidence (PMID 28656059; Homo sapiens): Next, we defined whether pJNK is involved in parkin mediated p21 degradation. Parkin ubiquitinates p21 in vivo and in vitro in an E3 ligase-substrate dependent manner.
- RNF144B (E3 ubiquitin-protein ligase RNF144B) destabilizes CDKN1A by ubiquitination.
  Evidence (PMID 12853982; Homo sapiens, HCT-116 cell): P53RFP, a p53-inducible RING-finger protein, regulates the stability of p21WAF1. Here we report the isolation of a novel transcriptional target of p53, designated p53RFP (p53-inducible RING-finger protein), whose product has E3 ubiquitin ligase activity. Its expression was negatively correlated to that of p21(WAF1) protein; p53RFP is likely to play a role in the regulation of this protein, probably through interaction with, and ubiquitination of, p21(WAF1).
- SCF-SKP2 (complex: SKP1, SKP2, CUL1) destabilizes CDKN1A by ubiquitination.
  Evidence (PMID 9736735; Homo sapiens, HaCaT cell): Human CUL-1 associates with the SKP1/SKP2 complex and regulates p21CIP1/WAF1 and cyclin D proteins These data suggest that the human p19(SKP1)/p45(SKP2)/CUL-1 complex is likely to function as an E3 ligase to selectively target cyclin D and p21 for the ubiquitin-dependent protein degradation.
- SKP2 (S-phase kinase-associated protein 2) down-regulates CDKN1A by ubiquitination.
  Evidence (PMID 15998794; Homo sapiens): Up-regulation of skp2 by notch signaling enhances proteasome-mediated degradation of the ckis, p27 kip1 and p21 cip1, and causes premature entry into s phase.